# Pentastomiasis
KEGG disease H01098
Category: Parasitic infectious disease

Pentastomiasis is an unusual parasitic zoonosis caused by the larval stages of pentastomes (tongue worms), generally limited to the tropics and subtropical areas. Its definitive hosts are reptiles whilst humans serve as rare intermediate hosts. Infection is usually asymptomatic.

Pathogens:
  Armillifer armillatus
  Armillifer grandis
  Armillifer moniliformis
  Armillifer agkistrodontis
  Porocephalus crotali
  Linguatula serrata

Classification:
  Human diseases in ICD-11 classification > 01 Certain infectious or parasitic diseases > Parasitic diseases > Infestations by ectoparasites > 1G0Z  Infestation by unknown or unspecified ectoparasite
  Genome-based classification of infectious diseases > Parasitic infections (animals) > Infections caused by arthropods

Cross-references:
  ICD-11: 1G0Z

References:
  Pantchev N and Tappe D. Pentastomiasis and other parasitic zoonoses from reptiles and amphibians. Berl Munch Tierarztl Wochenschr 124:528-35 (2011) doi:10.2376/0005-9366-124-528
  Yao MH et al. Human pentastomiasis in China: case report and literature review. J Parasitol 94:1295-8 (2008) doi:10.1645/GE-1597.1
  Tappe D and Buttner DW. Diagnosis of human visceral pentastomiasis. PLoS Negl Trop Dis 3:e320 (2009) doi:10.1371/journal.pntd.0000320
